ZNFX1 (Homo sapiens): relations recorded in Comparative Toxicogenomics Database
Gene-to-gene relations here were derived automatically, often by joining two papers through a shared chemical. They need not mean that one gene acts on the other.

ZNFX1 has its state changed by AQP7 [PMID 11972053, 32406909]; AQP9 [PMID 11972053, 19341753, 32406909]; AS3MT [PMID 28537708, 32406909]; CTSL [PMID 23968587, 32406909]; GSTO1 [PMID 16930657, 32406909]; PNP [PMID 12928150, 19248796, 32406909]; SLCO1B1 [PMID 16479312, 32406909].
ZNFX1 is affected by (-)-demecolcine [PMID 23649840]; CGP 52608 [PMID 28238834]; N(alpha)-methyl-L-tryptophan [PMID 31054353]; N-Nitrosopyrrolidine [PMID 32234424]; S-(1,2-dichlorovinyl)-L-cysteine [PMID 35811015]; Vincristine [PMID 23649840]; aflatoxin B1 [PMID 20106945, 21641981]; all-trans-retinoic acid [PMID 33167477]; aristolochic acid A [PMID 33212167]; arsenite(3-) [PMID 32406909]; benzo[a]pyrene [PMID 20106945, 21632981, 22300585, 32234424]; cisplatin [PMID 27392435]; cobalt dichloride [PMID 19320972]; crotonaldehyde [PMID 20471460]; doxorubicin [PMID 29803840]; ethyl methanesulfonate [PMID 23649840]; formaldehyde [PMID 23649840]; gallic acid [PMID 34408198]; lipopolysaccharide [PMID 35811015]; methyl methanesulfonate [PMID 23649840]; nickel atom [PMID 24768652, 25583101]; propanal [PMID 26079696]; ribonucleotide; valproic acid [PMID 29154799].
ZNFX1 is in a complex with G3BP1; RORA.